Organism: Thermobifida fusca (strain YX)

Sub-pathway: pyruvate from D-glyceraldehyde 3-phosphate
Step 3 of 5: 2,3-bisphosphoglycerate-dependent phosphoglycerate mutase, gene gpmA (Tfu_2911), UniProt Q47KS8, EC 5.4.2.11
  (2R)-2-phosphoglycerate = (2R)-3-phosphoglycerate [RHEA:15901]
  Function: Catalyzes the interconversion of 2-phosphoglycerate and 3-phosphoglycerate.
  Evidence for the pathway: by sequence model
Step 4 of 5: Enolase, gene eno (Tfu_0428), UniProt Q47SV1, EC 4.2.1.11
  (2R)-2-phosphoglycerate = phosphoenolpyruvate + H2O [RHEA:10164]
  Cofactors: Mg(2+)
  Location: Cytoplasm. Secreted. Cell surface
  Evidence for the pathway: by sequence model

Pathway: glycolysis (carbohydrate degradation) in Thermobifida fusca (strain YX).
